solute carrier family 25, member 46
KEGG ortholog K03454
Symbol: SLC25A46

Diseases:
Charcot-Marie-Tooth disease (H00264)
Pontocerebellar hypoplasia (H00897)

Functional classification:
KEGG Orthology (KO) > Brite Hierarchies > Protein families: signaling and cellular processes > Transporters
Transporters > Solute carrier family (SLC) > SLC25: Mitochondrial carrier

Genes in model organisms:
Homo sapiens (human): SLC25A46
Mus musculus (house mouse): Slc25a46
Drosophila melanogaster (fruit fly): Slc25A46b, Slc25A46a
Caenorhabditis elegans (nematode): slc-25A46
Rattus norvegicus (rat): Slc25a46
Danio rerio (zebrafish): slc25a46

Cross-references:
TC: 2.A.29.30

References:
Haitina T et al. Fourteen novel human members of mitochondrial solute carrier family 25 (SLC25) widely expressed in the central nervous system. Genomics 88:779-90 (2006) doi:10.1016/j.ygeno.2006.06.016
